Disease: Rhizomelic skeletal dysplasia with or without Pelger-Huet anomaly
KEGG disease H02732
Also called: Regressive spondylometaphyseal dysplasia
Category: Congenital malformation

Rhizomelic skeletal dysplasia with or without Pelger-Huet anomaly (SKPHA), also known as regressive spondylometaphyseal dysplasia, is an autosomal recessive disorder characterized by both short stature and other skeletal anomalies with or without abnormal blood granulocyte nuclear shape. SKPHA has been linked to homozygous mutations or compound heterozygous mutations in LBR.

Genes:
- LBR (lamin B receptor)

Pathways:
- Cytoskeleton in muscle cells (hsa04820)

Networks:
- Cytoskeleton in muscle cells (nt06539)

Classification:
- Human diseases in ICD-11 classification > 20 Developmental anomalies > Multiple developmental anomalies or syndromes > LD24  Syndromes with skeletal anomalies as a major feature
- Pathway-based classification of diseases > Cellular processes > nt06539  Cytoskeleton in muscle cells

Cross-references:
- ICD-11: LD24.4
- OMIM: 618019

References:
- Collins M et al. A homozygous variant in the Lamin B receptor gene LBR results in a non-lethal skeletal dysplasia without Pelger-Huet anomaly. Bone 141:115601 (2020) doi:10.1016/j.bone.2020.115601
- Borovik L et al. Pelger-huet anomaly and a mild skeletal phenotype secondary to mutations in LBR. Am J Med Genet A 161A:2066-73 (2013) doi:10.1002/ajmg.a.36019
